# iCF10
KEGG compound C21227

Properties
Sequence: Ile Ala Ile Thr Leu Ile Phe Ile
Type: Peptide
Organism: Enterococcus faecalis plasmid pCF10 [AG:AAA65846]

Pathways
Quorum sensing (map02024)

Cross-references
PubChem: 316933508
